EC 1.14.13.63: 3-hydroxyphenylacetate 6-hydroxylase

Reaction catalysed:
- 3-hydroxyphenylacetate + NADPH + O2 + H(+) = homogentisate + NADP(+) + H2O
- 3-hydroxyphenylacetate + NADH + O2 + H(+) = homogentisate + NAD(+) + H2O
Other names: 3-hydroxyphenylacetate 6-monooxygenase
Comments:
- 3-hydroxyphenylacetate 6-hydroxylase from Flavobacterium sp. is highly specific for 3-hydroxyphenylacetate and uses NADH and NADPH as electron donors with similar efficiency.
Class: Oxidoreductases (EC 1.-.-.-) > Acting on paired donors, with incorporation or reduction of molecular oxygen. The oxygen incorporated need not be derived from O2 (EC 1.14.-.-) > With NADH or NADPH as one donor, and incorporation of one atom of oxygen (EC 1.14.13.-)
Rhea reactions: 3-hydroxyphenylacetate + NADPH + O2 + H(+) = homogentisate + NADP(+) + H2O (RHEA:22204); 3-hydroxyphenylacetate + NADH + O2 + H(+) = homogentisate + NAD(+) + H2O (RHEA:22208)
Pathways recorded on its proteins:
- Aromatic compound metabolism; phenylacetate degradation (1)

Swiss-Prot proteins (1 in 1 organisms):
- Aspergillus nidulans (Emericella nidulans): phacB (Q078T0)
